MNXR143184: Isotetradecanoyl-lipoteichoic acid synthesis (n=24), linked, glucose substituted

Reaction: 24 UDP + Isotetradecanoyllipoteichoic acid (n=24) = 24 UDP-alpha-D-glucose + Isotetradecanoyllipoteichoic acid (n=24)
Not balanced or not checked.
Compounds:
- UDP (MNXM1102128; chebi:58223), C9H11N2O12P2, charge -3, SMILES O=C1C=CN([C@@H]2O[C@H](COP(=O)([O-])OP(=O)([O-])[O-])[C@@H](O)[C@H]2O)C(=O)N1
- Isotetradecanoyllipoteichoic acid (n=24) (MNXM149089; biggM:isoteluc24)
- UDP-alpha-D-glucose (MNXM1364019; chebi:58885), C15H22N2O17P2, charge -2, SMILES O=C1C=CN([C@@H]2O[C@H](COP(=O)([O-])OP(=O)([O-])O[C@H]3O[C@H](CO)[C@@H](O)[C@H](O)[C@H]3O)[C@@H](O)[C@H]2O)C(=O)N1
- Isotetradecanoyllipoteichoic acid (n=24) (MNXM149090; biggM:isotensu24)

The same reaction in each source database:
- BiGG ITLTAS (Isotetradecanoyl-lipoteichoic acid synthesis (n=24), linked, glucose substituted): 24 UDP C9H11N2O12P2 + Isotetradecanoyllipoteichoic acid (n=24) = 24 UDPglucose + Isotetradecanoyllipoteichoic acid (n=24)
